A human disease entry

## Genes
* COG6 (component of oligomeric golgi complex 6)

Name of this disease: Shaheen syndrome
KEGG disease H03097
Category: Congenital malformation

Shaheen syndrome (SHNS) is a rare syndrome characterized by severe intellectual disability, hypohidrosis, abnormal teeth, and acquired microcephaly. Mutations in COG6 in patients with SHNS have been identified. COG6 is a component of the conserved oligomeric Golgi (COG) complex that plays an important role in regulating transport in the Golgi apparatus, typically in the retrograde direction.

## Classification
* Human diseases in ICD-11 classification > 20 Developmental anomalies > Multiple developmental anomalies or syndromes > LD27  Syndromes with skin or mucosal anomalies as a major feature

## Cross-references
* ICD-11: LD27.Y
* OMIM: 615328

## References
* Alkuraya FS and Shaheen R. Variable phenotypic expression of COG6 mutations. J Med Genet 51:425-6 (2014) doi:10.1136/jmedgenet-2014-102388
* Shaheen R et al. A novel syndrome of hypohidrosis and intellectual disability is linked to COG6 deficiency. J Med Genet 50:431-6 (2013) doi:10.1136/jmedgenet-2013-101527
